7-cyano-7-deazaguanine biosynthesis in Helicobacter acinonychis (strain Sheeba)

Class: Purine metabolism

Member: 7-cyano-7-deazaguanine synthase, gene queC (Hac_0767), UniProt Q17XR6, EC 6.3.4.20
  7-carboxy-7-carbaguanine + NH4(+) + 2 ATP => 7-cyano-7-carbaguanine + 2 AMP + 2 diphosphate + 2 H(+) [RHEA:27982]
  7-carboxy-7-carbaguanine + ATP + H(+) => 7-carboxyadenylyl-7-carbaguanine + diphosphate [RHEA:85175]
  7-carboxyadenylyl-7-carbaguanine + NH4(+) => 7-amido-7-carbaguanine + AMP + 2 H(+) [RHEA:85179]
  7-amido-7-carbaguanine + ATP => 7-iminomethyladenylyl-7-carbaguanine + diphosphate [RHEA:85183]
  7-iminomethyladenylyl-7-carbaguanine => 7-cyano-7-carbaguanine + AMP + H(+) [RHEA:85187]
  Cofactors: Zn(2+)
  Function: Catalyzes the ATP-dependent conversion of 7-carboxy-7-deazaguanine (CDG) to 7-cyano-7-deazaguanine (preQ(0)).
  Evidence for the pathway: by sequence model
